Bradykinin effect on TJs: bradykinin (BK), interacting with its receptors B1R and B2R, induces the intracellular release of Ca2+ that can affect occludin polymerization as well as increase the production of nitric oxide that relaxes the junctions
Established and Emerging Strategies for Drug Delivery Across the Blood-Brain Barrier in Brain Cancer. Alessandro Parodi, et al. Pharmaceutics. 2019 May;11(5):245. PMC6572140, F6

Bradykinin effect on TJs: bradykinin (BK), interacting with its receptors B1R and B2R, induces the intracellular release of Ca2+ that can affect occludin polymerization as well as increase the production of nitric oxide that relaxes the junctions. The activation of this pathway is also associated with a decrease in TJ mRNA expression.
